Cops7b: innate immunity interactions
Curated in InnateDB. Organism: Mus musculus.

- CUL1 interacts with Cops7b (physical association). affinity chromatography technology, fibroblast, embryonic fibroblast cell line, PMID 11337588